Reaction: a reduced two electron carrier (MNXM36) + phosphonoformate (MNXM5274) = Formylphosphonate (MNXM7671) + Acceptor (MNXM8975) + H2O (WATER)
Not balanced or not checked.
Compounds:
- a reduced two electron carrier (MNXM36; metacycM:Donor-H2), H4*, charge 0, SMILES [H][*]([H])([H])[H]
- phosphonoformate (MNXM5274; chebi:91254), CHO5P, charge -2, SMILES [H]OP(=O)([O-])C(=O)[O-]
- Formylphosphonate (MNXM7671; chebi:81399), CH3O4P, charge 0, SMILES [H]OP(=O)(O[H])C([H])=O
- Acceptor (MNXM8975; keggC:C00028)
- H2O (WATER; mnx:WATER), H2O, charge 0, SMILES [H]O[H]

The same reaction in each source database:
- ModelSEED: H2O + H+ + Formylphosphonate + Acceptor = Foscarnet + Donor-H2

Names: RXN-10835.c

Source identifiers: ModelSEED rxn21147
MetaNetX MNXR175842
